Relations of Homo sapiens LMO7 in Comparative Toxicogenomics Database, through Pathway Commons
Gene-to-gene relations here were derived automatically, often by joining two papers through a shared chemical. They need not mean that one gene acts on the other.

LMO7 has its expression controlled by EGF [PMID 24758408]; NOG [PMID 27188386]; TGFB1 [PMID 30165855].
LMO7 has its state changed by AQP7 [PMID 11972053, 32406909]; AQP9 [PMID 11972053, 19341753, 32406909]; AS3MT [PMID 28537708, 32406909]; CTSL [PMID 23968587, 32406909]; GSTO1 [PMID 16930657, 32406909]; PNP [PMID 12928150, 19248796, 32406909]; SLCO1B1 [PMID 16479312, 32406909].
LMO7 is affected by 17beta-estradiol [PMID 24758408, 30165855]; 2,3,7,8-tetrachlorodibenzodioxine [PMID 11007951, 11489354, 18343893, 18796159, 19770486, 19933214 and 7 more]; 4,4'-sulfonyldiphenol [PMID 31601247, 31945527]; Aflatoxin B2 alpha [PMID 30157460]; Arsenic [PMID 32525701]; FR900359 [PMID 37730182]; Lactic Acid [PMID 30851411]; N(alpha)-methyl-L-tryptophan [PMID 31054353]; Zinc deficiency [PMID 16979875]; acetylsalicylic acid [PMID 15456535]; acrolein [PMID 32699268]; aflatoxin B1 [PMID 27153756]; all-trans-retinoic acid [PMID 23724009]; alpha-pinene [PMID 32699268]; aristolochic acid A [PMID 33212167]; arsenite(3-) [PMID 32406909]; benzo[a]pyrene [PMID 27901495]; benzo[a]pyrene diol epoxide I [PMID 19150397, 20018196]; bisphenol A [PMID 28505145, 31601247]; caffeine [PMID 35688186]; cisplatin [PMID 27392435]; copper(II) sulfate [PMID 19549813]; coumarin [PMID 35688186]; cycloheximide [PMID 11007951]; cyclosporin A [PMID 20106945, 25562108].
LMO7 is affected by dorsomorphin [PMID 27188386]; doxorubicin [PMID 29803840]; entinostat [PMID 26272509, 27188386]; fulvestrant [PMID 31601247]; geldanamycin [PMID 26705709]; hexadecanoic acid [PMID 28073184]; hydrogen peroxide [PMID 20044591]; ivermectin [PMID 32959892]; mercury dibromide [PMID 26272509, 27188386]; methylmercury chloride [PMID 28001369]; ozone [PMID 32699268]; p-chloromercuribenzoic acid [PMID 26272509, 27188386]; panobinostat [PMID 27188386]; phenylmercury acetate [PMID 26272509, 27188386]; phorbol 13-acetate 12-myristate [PMID 16979875]; quercetin [PMID 21632981]; sodium arsenite [PMID 25493608, 28589171, 28595984, 34032870]; sunitinib [PMID 31533062]; trichostatin A [PMID 24935251, 26705709]; triclosan [PMID 30510588]; valproic acid [PMID 19136453, 21427059, 24383497, 25979313, 26272509, 27188386 and 2 more]; venlafaxine hydrochloride [PMID 16341940]; volatile organic compound [PMID 32699268].
LMO7 is in a complex with G3BP1.